gamma-L-glutamyl-(S)-2-aminobutanoate (cpd47506) in ModelSEED biochemistry

formula C9H15N2O5, charge -1, mass 231.228; SMILES CC[C@H](NC(=O)CC[C@H]([NH3+])C(=O)[O-])C(=O)[O-]; InChIKey FUZOZPRKGAXGOB-WDSKDSINSA-M

MetaCyc CPD-22077

Formed in:
- ATP + L-Glutamate + (S)-2-Aminobutanoate <=> ADP + Phosphate + H+ + gamma-L-glutamyl-(S)-2-aminobutanoate (rxn59584)
Consumed in:
- ATP + Glycine + gamma-L-glutamyl-(S)-2-aminobutanoate <=> ADP + Phosphate + H+ + N-{(2S)-1-[(carboxymethyl)amino]-1-oxobutan-2-yl}-L-glutamine (rxn60351)